6-4PPs (6-4- pyrimidine-pyrimidone photoproducts)
Signalling relations curated in SPIKE. Organism: Homo sapiens.

- Upstream: UV activates (+) 6-4PPs [Otoshi 2000, PMID 10749146]
- Downstream: 6-4PPs activates (+) XPC-HRAD23B by physical interaction, acting on XPC [Earley 2011, PMID 20812782]
- Downstream: 6-4PPs activates (+) XPC by physical interaction [Oh 2011, PMID 21388382]
- Downstream: 6-4PPs activates (+) APEX1 by physical interaction [Vrouwe 2011, PMID 21224401]
- Downstream: 6-4PPs activates (+) DDB1-2 (XPE) by physical interaction, acting on DDB1 [Fitch 2003, PMID 12944386]